[lipoyl-carrier protein E2]-N6-(octanoyl)-L-lysine:[Fe-S] cluster scaffold protein carrying a [4Fe-4S]2+ cluster sulfurtransferase
KEGG reaction R12423

Equation
[Lipoyl-carrier protein E2]-N6-octanoyl-L-lysine + [Fe-S] cluster scaffold protein carrying a [4Fe-4S]2+ cluster + 2 S-Adenosyl-L-methionine + 2 Reduced [2Fe-2S] ferredoxin + 8 H+ <=> Enzyme N6-(dihydrolipoyl)lysine + [Fe-S] cluster scaffold protein + 2 Hydrogen sulfide + 4 Fe2+ + 2 L-Methionine + 2 5'-Deoxyadenosine + 2 Oxidized [2Fe-2S] ferredoxin

Compounds
S-Adenosyl-L-methionine (C00019, C15H22N6O5S)
L-Methionine (C00073, C5H11NO2S)
H+ (C00080, H)
Hydrogen sulfide (C00283, H2S)
5'-Deoxyadenosine (C05198, C10H13N5O3)
Fe2+ (C14818, Fe)
Enzyme N6-(dihydrolipoyl)lysine (C15973, C8H16NOS2R)
Reduced [2Fe-2S] ferredoxin (C22150)
Oxidized [2Fe-2S] ferredoxin (C22151)
[Fe-S] cluster scaffold protein carrying a [4Fe-4S]2+ cluster (C22154)
[Fe-S] cluster scaffold protein (C22155)
[Lipoyl-carrier protein E2]-N6-octanoyl-L-lysine (C22160, C8H16NOR)

Pathways
Lipoic acid metabolism (map00785)
Metabolic pathways (map01100)
Biosynthesis of cofactors (map01240)

Modules
Lipoic acid biosynthesis, plants and bacteria, octanoyl-ACP => dihydrolipoyl-E2/H (M00881)
Lipoic acid biosynthesis, octanoyl-CoA => dihydrolipoyl-E2 (M00884)

Enzymes
lipoyl synthase (EC 2.8.1.8)

Orthologs
lipoyl synthase (lipA, LIAS, K03644): human LIAS; budding yeast LIP5; Arabidopsis LIP1, AT5G08415; E. coli lipA
